Curated chemical-gene interactions, Comparative Toxicogenomics Database (part 3 of 3)
Organism: Homo sapiens

- the compound affects the reaction [dimethylarsinous acid results in increased cysteine-type endopeptidase activity involved in apoptotic process], in Liver, Stem Cells, Cell Line (PMID 30262279)
- the compound affects the reaction [dimethylmonothioarsinic acid results in increased cysteine-type endopeptidase activity involved in apoptotic process], in Liver, Stem Cells, Cell Line (PMID 30262279)
- [the compound co-treated with Hydrogen Peroxide] results in increased DNA metabolic process, in Breast, Cell Line, Tumor (PMID 25781201)
- [[the compound co-treated with Hydrogen Peroxide] results in increased DNA metabolic process] which results in increased abundance of 8-Hydroxy-2'-Deoxyguanosine, in Breast, Cell Line, Tumor (PMID 25781201)
- the compound results in increased ferroptosis, in Skin, Cell Line, Tumor (PMID 24439385)
- HRAS protein affects the reaction [the compound results in increased ferroptosis], in Skin, Cell Line, Tumor (PMID 24439385)
- [Amitrole co-treated with the compound co-treated with Carmustine co-treated with Hydrogen Peroxide] results in decreased glutathione biosynthetic process, in Hep G2 Cells (PMID 19723100)
- [Amitrole co-treated with the compound co-treated with Carmustine] results in decreased glutathione biosynthetic process, in Hep G2 Cells (PMID 19723100)
- [Benzo(a)pyrene co-treated with the compound] results in decreased glutathione biosynthetic process, in Lung, Epithelial Cells, Cell Line, Transformed (PMID 28238931)
- the compound affects glutathione biosynthetic process, in Hep G2 Cells (PMID 32193566)
- [the compound affects glutathione biosynthetic process] which results in decreased abundance of Glutathione, in Hep G2 Cells (PMID 32193566)
- [the compound co-treated with Carmustine co-treated with Hydrogen Peroxide] results in decreased glutathione biosynthetic process, in Hep G2 Cells (PMID 19723100)
- [the compound co-treated with Carmustine] results in decreased glutathione biosynthetic process, in Hep G2 Cells (PMID 19723100)
- the compound inhibits the reaction [[Alpha-Amanitin affects glutathione biosynthetic process] which results in increased abundance of Glutathione], in Hep G2 Cells (PMID 32193566)
- the compound inhibits the reaction [daphnetin results in increased glutathione biosynthetic process], in Lung, Epithelial Cells, Cell Line (PMID 30738023)
- the compound inhibits the reaction [naringenin results in increased glutathione biosynthetic process], in Neurons, Cell Line, Tumor (PMID 31254498)
- the compound inhibits the reaction [[N-Methyl-3,4-methylenedioxyamphetamine co-treated with N-Methyl-3,4-methylenedioxyamphetamine metabolite] results in increased glutathione biosynthetic process], in Neurons, Cell Line, Tumor (PMID 24101030)
- the compound inhibits the reaction [sodium arsenite results in increased glutathione biosynthetic process], in HL-60 Cells (PMID 30125548)
- the compound promotes the reaction [Cobalt analog results in decreased glutathione biosynthetic process], in MCF-7 Cells (PMID 28024936)
- the compound promotes the reaction [Ethacrynic Acid results in decreased glutathione biosynthetic process], in HCT116 Cells (PMID 25817893)
- the compound results in decreased glutathione biosynthetic process, in Bone Marrow, Fibroblasts, Cell Line, Tumor (PMID 19468689)
- the compound results in decreased glutathione biosynthetic process, in HCT116 Cells (PMID 25817893)
- the compound results in decreased glutathione biosynthetic process, in Keratinocytes, Cell Line, Transformed (PMID 26022718)
- the compound results in decreased glutathione biosynthetic process, in Brain, Cell Line, Tumor (PMID 18627028)
- the compound results in decreased glutathione biosynthetic process, in HL-60 Cells (PMID 24307199, 30125548)
- the compound results in decreased glutathione biosynthetic process, in HT29 Cells (PMID 27178040)
- the compound results in decreased glutathione biosynthetic process, in Skin, Fibroblasts, Cells, Cultured (PMID 11164475)
- the compound results in decreased glutathione biosynthetic process, in Human Umbilical Vein Endothelial Cells, Cells, Cultured (PMID 11164475)
- the compound results in decreased glutathione biosynthetic process, in Hepatocytes, Cell Line (PMID 28645576)
- the compound results in decreased glutathione biosynthetic process, in Hep G2 Cells (PMID 29407385, 29975444)
- the compound results in decreased glutathione biosynthetic process, in Hepatocytes, Cell Line, Tumor (PMID 29407385)
- the compound results in decreased glutathione biosynthetic process, in Connective Tissue, Cell Line, Tumor (PMID 24439385)
- the compound results in decreased glutathione biosynthetic process, in Skin, Cell Line, Tumor (PMID 24439385)
- the compound results in decreased glutathione biosynthetic process, in Lung, Epithelial Cells, Cell Line (PMID 30497689)
- [the compound results in decreased glutathione biosynthetic process] which results in increased susceptibility to S-dimethylaminoarsino-thiosuccinic acid analog, in Bone Marrow, Fibroblasts, Cell Line, Tumor (PMID 19468689)
- Quercetin inhibits the reaction [[the compound co-treated with Carmustine co-treated with Hydrogen Peroxide] results in decreased glutathione biosynthetic process], in Hep G2 Cells (PMID 19723100)
- Rutin inhibits the reaction [[the compound co-treated with Carmustine co-treated with Hydrogen Peroxide] results in decreased glutathione biosynthetic process], in Hep G2 Cells (PMID 19723100)
- the compound affects glutathione metabolic process, in Retina, Cell Line, Tumor (PMID 25246272)
- the compound affects glutathione metabolic process, in A549 Cells, Intracellular Space (PMID 9826428)
- the compound affects glutathione metabolic process, in Cornea, Stromal Cells, Fibroblasts, Cells, Cultured (PMID 33421550)
- the compound affects glutathione metabolic process, in HeLa Cells, Intracellular Space (PMID 35298964)
- [the compound affects glutathione metabolic process] which results in decreased abundance of Glutathione, in Retina, Cell Line, Tumor (PMID 25246272)
- [the compound affects glutathione metabolic process] which results in decreased abundance of Glutathione, in A549 Cells, Intracellular Space (PMID 9826428)
- [the compound affects glutathione metabolic process] which results in decreased abundance of Glutathione, in Cornea, Stromal Cells, Fibroblasts, Cells, Cultured (PMID 33421550)
- [the compound affects glutathione metabolic process] which results in decreased abundance of Glutathione, in HeLa Cells, Intracellular Space (PMID 35298964)
- the compound inhibits the reaction [[arsenite affects glutathione metabolic process] which results in increased abundance of Glutathione], in Urothelium, Cell Line, Transformed (PMID 36343453)
- the compound inhibits the reaction [[[sodium arsenite results in increased abundance of arsenite] which affects glutathione metabolic process] which results in increased abundance of Glutathione], in Neural Stem Cells (PMID 31272005)
- the compound promotes the reaction [[Acrolein affects glutathione metabolic process] which results in decreased abundance of Glutathione], in Cornea, Stromal Cells, Fibroblasts, Cells, Cultured (PMID 33421550)
- the compound promotes the reaction [Fenretinide affects glutathione metabolic process], in Retina, Cell Line, Tumor (PMID 25246272)
- the compound promotes the reaction [[Fenretinide affects glutathione metabolic process] which results in decreased abundance of Glutathione], in Retina, Cell Line, Tumor (PMID 25246272)
- the compound promotes the reaction [[sodium arsenite affects glutathione metabolic process] which results in decreased abundance of Glutathione], in HeLa Cells, Intracellular Space (PMID 35298964)
- the compound results in increased glutathione metabolic process, in Hep G2 Cells (PMID 30244016)
- the compound results in increased glutathione metabolic process, in Hepatocytes, Cell Line, Tumor (PMID 33554279)
- the compound results in increased glutathione metabolic process, in Caco-2 Cells (PMID 33554279)
- [the compound results in increased glutathione metabolic process] which results in decreased abundance of Glutathione, in Hep G2 Cells (PMID 30244016)
- [the compound results in increased glutathione metabolic process] which results in decreased abundance of Glutathione, in Hepatocytes, Cell Line, Tumor (PMID 33554279)
- [the compound results in increased glutathione metabolic process] which results in decreased abundance of Glutathione, in Caco-2 Cells (PMID 33554279)
- [the compound results in increased glutathione metabolic process] which results in decreased abundance of Glutathione Disulfide, in Hep G2 Cells (PMID 30244016)
- the compound results in decreased glutathione peroxidase activity, in Skin, Cell Line, Tumor (PMID 24439385)
- the compound affects import into cell, in Kidney Tubules, Proximal, Epithelial Cells, Cell Line, Transformed (PMID 39332791)
- [the compound affects import into cell] which results in decreased uptake of bismuth tripotassium dicitrate, in Kidney Tubules, Proximal, Epithelial Cells, Cell Line, Transformed (PMID 39332791)
- [the compound affects response to bismuth] which affects import into cell, in Kidney Tubules, Proximal, Epithelial Cells, Cell Line, Transformed (PMID 39332791)
- [[the compound affects response to bismuth] which affects import into cell] which results in decreased uptake of bismuth tripotassium dicitrate, in Kidney Tubules, Proximal, Epithelial Cells, Cell Line, Transformed (PMID 39332791)
- the compound affects the reaction [[Copper co-treated with di-2-pyridylketone-4,4-dimethyl-3-thiosemicarbazone] results in decreased lysosome organization], in Brain, Cell Line, Tumor (PMID 21750178)
- the compound promotes the reaction [butenolide results in increased negative regulation of cell population proliferation], in Hep G2 Cells (PMID 30244016)
- the compound promotes the reaction [deoxynivalenol analog results in increased negative regulation of cell population proliferation], in Hep G2 Cells (PMID 30244016)
- the compound promotes the reaction [deoxynivalenol results in increased negative regulation of cell population proliferation], in Hep G2 Cells (PMID 30244016)
- the compound promotes the reaction [sodium arsenite affects negative regulation of mitotic cell cycle], in Skin, Cell Line, Tumor (PMID 18328521)
- the compound promotes the reaction [[sodium arsenite results in increased abundance of arsenite] which results in decreased neuron differentiation], in Neural Stem Cells (PMID 31272005)
- the compound promotes the reaction [[sodium arsenite results in increased abundance of arsenite] which results in decreased oligodendrocyte differentiation], in Neural Stem Cells (PMID 31272005)
- [the compound co-treated with ferric ammonium citrate] affects peptidyl-tyrosine phosphorylation, in Lung, Cell Line, Tumor (PMID 17191120)
- [Arsenic Trioxide co-treated with the compound] results in increased positive regulation of apoptotic process, in HL-60 Cells (PMID 24307199)
- the compound promotes the reaction [4-imino-1,3-diazabicyclo(3.1.0)hexan-2-one results in increased positive regulation of apoptotic process], in Tumor Cells, Cultured (PMID 10930529)
- the compound promotes the reaction [bromopyruvate results in increased positive regulation of apoptotic process], in HL-60 Cells (PMID 24307199)
- the compound promotes the reaction [Deoxyglucose results in increased positive regulation of apoptotic process], in HL-60 Cells (PMID 24307199)
- the compound promotes the reaction [pterostilbene results in increased positive regulation of apoptotic process], in HeLa Cells (PMID 25341683)
- [the compound results in decreased abundance of Glutathione] promotes the reaction [sodium arsenite affects positive regulation of apoptotic process], in Skin, Cell Line, Tumor (PMID 18328521)
- [Curcumin co-treated with the compound] results in increased positive regulation of apoptotic process, in HL-60 Cells (PMID 24307199)
- the compound promotes the reaction [2,6-dibromobenzoquinone results in increased positive regulation of cell death], in Urinary Bladder, Tumor Cells, Cultured, Cell Line (PMID 24812012)
- the compound promotes the reaction [2,6-dichlorobenzoquinone results in increased positive regulation of cell death], in Urinary Bladder, Tumor Cells, Cultured, Cell Line (PMID 24812012)
- the compound promotes the reaction [Arsenic Trioxide results in increased positive regulation of cell death], in Myeloid Progenitor Cells, Cell Line, Tumor (PMID 25003661)
- the compound promotes the reaction [Benomyl results in increased positive regulation of cell death], in Hep G2 Cells (PMID 20654549)
- the compound promotes the reaction [Carbaryl results in increased positive regulation of cell death], in Hep G2 Cells (PMID 20654549)
- the compound promotes the reaction [carbendazim results in increased positive regulation of cell death], in Hep G2 Cells (PMID 20654549)
- the compound promotes the reaction [CYP3A4 protein promotes the reaction [neferine results in increased positive regulation of cell death]], in Madin Darby Canine Kidney Cells (PMID 25451576)
- the compound promotes the reaction [neferine results in increased positive regulation of cell death], in Hep G2 Cells (PMID 25451576)
- the compound promotes the reaction [quinalphos results in increased positive regulation of cell death], in Hep G2 Cells (PMID 20654549)
- SOD2 protein promotes the reaction [the compound results in increased positive regulation of cell death], in Neuroglia, Cell Line, Tumor (PMID 8877099)
- the compound results in increased positive regulation of cell population proliferation, in Hep G2 Cells (PMID 30244016)
- the compound promotes the reaction [Lapatinib metabolite results in decreased positive regulation of cellular respiration], in Hep G2 Cells (PMID 26958860)
- [Arsenic Trioxide co-treated with the compound] results in increased positive regulation of necrotic cell death, in HL-60 Cells (PMID 24307199)
- the compound promotes the reaction [bromopyruvate results in increased positive regulation of necrotic cell death], in HL-60 Cells (PMID 24307199)
- 1-(5-Isoquinolinesulfonyl)-2-Methylpiperazine inhibits the reaction [Tetradecanoylphorbol Acetate promotes the reaction [the compound results in increased prostaglandin biosynthetic process]], in Human Umbilical Vein Endothelial Cells, Cells, Cultured (PMID 11164475)
- the compound promotes the reaction [Tetradecanoylphorbol Acetate results in increased prostaglandin biosynthetic process], in Skin, Fibroblasts, Cells, Cultured (PMID 11164475)
- the compound results in increased prostaglandin biosynthetic process, in Skin, Fibroblasts, Cells, Cultured (PMID 11164475)
- the compound results in increased prostaglandin biosynthetic process, in Human Umbilical Vein Endothelial Cells, Cells, Cultured (PMID 11164475)
- Quercetin inhibits the reaction [the compound promotes the reaction [Tetradecanoylphorbol Acetate results in increased prostaglandin biosynthetic process]], in Skin, Fibroblasts, Cells, Cultured (PMID 11164475)
- Tetradecanoylphorbol Acetate promotes the reaction [the compound results in increased prostaglandin biosynthetic process], in Skin, Fibroblasts, Cells, Cultured (PMID 11164475)
- Tetradecanoylphorbol Acetate promotes the reaction [the compound results in increased prostaglandin biosynthetic process], in Human Umbilical Vein Endothelial Cells, Cells, Cultured (PMID 11164475)
- the compound results in increased protein lipidation involved in autophagosome assembly, in Caco-2 Cells (PMID 34580807)
- Cadmium Chloride promotes the reaction [the compound results in increased protein lipidation involved in autophagosome assembly], in Caco-2 Cells (PMID 34580807)
- [the compound co-treated with Carmustine co-treated with Amitrole] promotes the reaction [Hydrogen Peroxide results in increased reactive oxygen species biosynthetic process], in Hep G2 Cells (PMID 19723100)
- [the compound co-treated with Carmustine] promotes the reaction [Hydrogen Peroxide results in increased reactive oxygen species biosynthetic process], in Hep G2 Cells (PMID 19723100)
- the compound promotes the reaction [lead acetate results in increased reactive oxygen species biosynthetic process], in Cell Line, Tumor (PMID 26498409)
- the compound results in increased reactive oxygen species biosynthetic process, in Cervix Uteri, Cell Line, Tumor (PMID 25478571)
- the compound results in increased reactive oxygen species biosynthetic process, in Colon, Cell Line (PMID 28735861)
- Quercetin inhibits the reaction [[the compound co-treated with Carmustine co-treated with Amitrole] promotes the reaction [Hydrogen Peroxide results in increased reactive oxygen species biosynthetic process]], in Hep G2 Cells (PMID 19723100)
- Quercetin inhibits the reaction [[the compound co-treated with Carmustine] promotes the reaction [Hydrogen Peroxide results in increased reactive oxygen species biosynthetic process]], in Hep G2 Cells (PMID 19723100)
- Resveratrol analog inhibits the reaction [the compound results in increased reactive oxygen species biosynthetic process], in Colon, Cell Line (PMID 28735861)
- Resveratrol inhibits the reaction [the compound results in increased reactive oxygen species biosynthetic process], in Colon, Cell Line (PMID 28735861)
- Rutin inhibits the reaction [[the compound co-treated with Carmustine] promotes the reaction [Hydrogen Peroxide results in increased reactive oxygen species biosynthetic process]], in Hep G2 Cells (PMID 19723100)
- the compound affects reactive oxygen species metabolic process, in HeLa Cells, Intracellular Space (PMID 35298964)
- [the compound affects reactive oxygen species metabolic process] which results in increased abundance of Reactive Oxygen Species, in HeLa Cells, Intracellular Space (PMID 35298964)
- the compound promotes the reaction [Arsenic Trioxide results in increased reactive oxygen species metabolic process], in Bone Marrow, Myeloid Cells, Cell Line, Tumor (PMID 12750708)
- the compound promotes the reaction [[arsenite results in increased reactive oxygen species metabolic process] which results in increased abundance of Reactive Oxygen Species], in Urothelium, Cell Line, Transformed, Intracellular Space (PMID 36343453)
- the compound promotes the reaction [[sodium arsenite affects reactive oxygen species metabolic process] which results in increased abundance of Reactive Oxygen Species], in HeLa Cells, Intracellular Space (PMID 35298964)
- the compound affects regulation of mitochondrial membrane potential, in HeLa Cells, Mitochondria (PMID 35298964)
- the compound inhibits the reaction [naringenin inhibits the reaction [Pyruvaldehyde affects regulation of mitochondrial membrane potential]], in Neurons, Cell Line, Tumor, Mitochondrial Membranes (PMID 31254498)
- the compound promotes the reaction [Arsenic Trioxide results in decreased regulation of mitochondrial membrane potential], in Blood, Cell Line, Tumor (PMID 11779429)
- the compound promotes the reaction [Arsenic Trioxide results in decreased regulation of mitochondrial membrane potential], in Myeloid Cells, Cell Line, Tumor (PMID 11783079)
- the compound promotes the reaction [Organometallic Compounds results in decreased regulation of mitochondrial membrane potential], in HL-60 Cells (PMID 18760261)
- the compound promotes the reaction [sodium arsenite affects regulation of mitochondrial membrane potential], in HeLa Cells, Mitochondria (PMID 35298964)
- the compound affects response to bismuth, in Kidney Tubules, Proximal, Epithelial Cells, Cell Line, Transformed (PMID 39332791)
- [the compound affects response to bismuth] which results in decreased uptake of bismuth tripotassium dicitrate, in Kidney Tubules, Proximal, Epithelial Cells, Cell Line, Transformed (PMID 39332791)
- the compound promotes the reaction [Isotretinoin results in increased response to oxidative stress], in Cell Line, T-Lymphocytes (PMID 9354458)
- the compound results in increased response to sodium arsenite, in Skin, Cell Line, Tumor (PMID 18328521)

Compound: Buthionine Sulfoximine (MeSH D019328)
